MIR378E (Homo sapiens): relations recorded in Comparative Toxicogenomics Database

MIR378E is affected by paracetamol [PMID 25092309]; paraquat [PMID 25314302]; sodium arsenite [PMID 29207610].